Enzyme: dTDP-Rha:alpha-D-Man-(1->3)-alpha-D-Gal diphosphoundecaprenol alpha-1,2-rhamnosyltransferase
EC 2.4.1.381
Class: Transferases > Glycosyltransferases > Hexosyltransferases
Systematic name: dTDP-beta-L-rhamnose:alpha-D-mannopyranosyl-(1->2)-alpha-D-mannopyranosyl-(1->3)-alpha-D-galactopyranosyl-diphospho-ditrans,octacis-undecaprenol 2III-alpha-rhamnosyltransferase (configuration-inverting)
Also called: wbaQ (gene name); rfbQ (gene name)

Reaction:
- dTDP-beta-L-rhamnose + alpha-D-Man-(1->2)-alpha-D-Man-(1->3)-alpha-D-Gal-PP-Und = dTDP + alpha-L-Rha-(1->2)-alpha-D-Man-(1->2)-alpha-D-Man-(1->3)-alpha-D-Gal-PP-Und

Reactions in KEGG:
- dTDP-L-rhamnose + G13160 <=> dTDP + G13154 (R12743)

Substrates:
- dTDP-beta-L-rhamnose; alpha-D-Man-(1->2)-alpha-D-Man-(1->3)-alpha-D-Gal-PP-Und

Products:
- dTDP; alpha-L-Rha-(1->2)-alpha-D-Man-(1->2)-alpha-D-Man-(1->3)-alpha-D-Gal-PP-Und

Comment:
- The enzyme, present in Salmonella strains that belong to group C2, participates in the biosynthesis of the repeat unit of O antigens produced by these strains.

Orthologs:
- O-antigen biosynthesis alpha-1,2-rahmnosyltransferase (rfbQ, wbaQ, K25198)

History:
- EC 2.4.1.381 created 2021

References:
- Brown PK et al. Cloning of the rfb gene cluster of a group C2 Salmonella strain: comparison with the rfb regions of groups B and D. Mol Microbiol 5:1873-81 (1991) PMID:1722557
- Brown PK et al. Molecular analysis of the rfb gene cluster of Salmonella serovar muenchen (strain M67): the genetic basis of the polymorphism between groups C2 and B. Mol Microbiol 6:1385-94 (1992) PMID:1379320
- Liu D et al. Glycosyl transferases of O-antigen biosynthesis in Salmonella enterica: identification and characterization of transferase genes of groups B, C2, and E1. J Bacteriol 175:3408-13 (1993) PMID:7684736
- Zhao X et al. Two Novel Salmonella Bivalent Vaccines Confer Dual Protection against Two Salmonella Serovars in Mice. Front Cell Infect Microbiol 7:391 (2017) PMID:28929089
